Pathway: L-glutamate degradation via mesaconate pathway
Organism: Clostridium tetani (strain Massachusetts / E88)

Class: Amino-acid degradation

Sub-pathway: acetate and pyruvate from L-glutamate
Step 1 of 4: Glutamate mutase sigma subunit, gene glmS (CTC_02568), UniProt Q890S0, EC 5.4.99.1
  (2S,3S)-3-methyl-L-aspartate = L-glutamate [RHEA:12857]
  Cofactors: adenosylcob(III)alamin
  Evidence for the pathway: by sequence model
